Tns3 (MGI:MGI:2443012)
GO-CAM causal activity model. Organism: Mus musculus.

Annotated activities:
- Tns3 has guanyl-nucleotide exchange factor adaptor activity; input Dock5; part of obsolete positive regulation of guanyl-nucleotide exchange factor activity [direct assay: PMID 27505886]
- Tns3 acts causally upstream of or within cell migration (occurs in small intestine epithelium; results in movement of gut endothelial cell) [mutant phenotype: PMID 15733665]
- Tns3 acts causally upstream of or within positive regulation of cell population proliferation [mutant phenotype: PMID 15733665]
- Tns3 acts causally upstream of or within positive regulation of Rac protein signal transduction [physical interaction: PMID 27505886]
- Tns3 acts causally upstream of or within bone resorption [RNAi: PMID 27505886]
- Tns3 acts causally upstream of or within podosome assembly (occurs in cellular_component; occurs in osteoclast) [RNAi: PMID 27505886]
- Tns3 acts causally upstream of or within negative regulation of Rho protein signal transduction (input Rhoa) [mutant phenotype: PMID 27505886]
- Tns3 acts causally upstream of or within lung alveolus development (results in development of alveolar septum) [mutant phenotype: PMID 15733665]
- Tns3 has protein binding; input Dock5; occurs in cellular_component; occurs in osteoclast [physical interaction: PMID 27505886]
- Tns3 has protein binding; input Itgb3; occurs in cellular_component; occurs in osteoclast [physical interaction: PMID 27505886]
Other statements:
- Tns3 (located in podosome) [direct assay: PMID 27505886]